A lipid-related gene of Macaca mulatta (LIPID MAPS Proteome Database).

This is ISPD, isoprenoid synthase domain containing (Macaca mulatta).